RHEA:51596: toluene methyl-monooxygenase

Enzyme classification: EC 1.14.15.26, toluene methyl-monooxygenase
Equation: p-xylene + 2 reduced [2Fe-2S]-[ferredoxin] + O2 + 2 H(+) = 4-methylbenzyl alcohol + 2 oxidized [2Fe-2S]-[ferredoxin] + H2O
Left side:
- p-xylene: CHEBI:27417; formula C8H10, charge 0; SMILES Cc1ccc(C)cc1
- O2 [dioxygen]: CHEBI:15379; formula O2, charge 0; SMILES O=O
- 2 x reduced [2Fe-2S]-[ferredoxin]: GENERIC:10001; reactive part [2Fe-2S](1+) (CHEBI:33738)
- 2 x H(+) [hydron]: CHEBI:15378; formula H, charge 1; SMILES [H+]
Right side:
- 4-methylbenzyl alcohol: CHEBI:1895; formula C8H10O, charge 0; SMILES Cc1ccc(CO)cc1
- H2O [water]: CHEBI:15377; formula H2O, charge 0; SMILES O
- 2 x oxidized [2Fe-2S]-[ferredoxin]: GENERIC:10000; reactive part [2Fe-2S](2+) (CHEBI:33737)
Reaction SMILES (left to right): CC1=CC=C(C)C=C1.S1[Fe]S[Fe+]1.S1[Fe]S[Fe+]1.O=O.[H+].[H+]>>CC1=CC=C(CO)C=C1.S1[Fe+]S[Fe+]1.S1[Fe+]S[Fe+]1.[H]O[H]
Status: approved, chemically balanced.
Cross-references: MetaCyc RXN-8579; KEGG R05288

Enzymes curated in Swiss-Prot (1 proteins, 1 organisms):
- Pseudomonas putida (Arthrobacter siderocapsulatus): xylM, Xylene/toluene monooxygenase hydroxylase component XylM (P21395; physiological direction left-to-right; experimental)

Literature: PMID:1526468, PMID:1327782, PMID:1999388, PMID:9555884
